MNXR153152: CDP-Diacylglycerol pyrophostatase (n-C16:1)

Reaction: CMP + H(+) + 1,2-dihexadec-9-enoyl-sn-glycerol 3-phosphate = CDP-1,2-dihexadec-9-enoylglycerol + H2O
Mass and charge balanced.
Compounds:
- CMP (MNXM1103302; chebi:60377), C9H12N3O8P, charge -2, SMILES NC1=NC(=O)N([C@@H]2O[C@H](COP(=O)([O-])[O-])[C@@H](O)[C@H]2O)C=C1
- H(+) (MNXM1; mnx:PROTON), H, charge 1, SMILES [H+]
- 1,2-dihexadec-9-enoyl-sn-glycerol 3-phosphate (MNXM90510; biggM:pa161), C35H64O8P, charge -1, SMILES CCCCCCC=CCCCCCCCC(=O)OCC(COP(=O)([O-])O)OC(=O)CCCCCCCC=CCCCCCC
- CDP-1,2-dihexadec-9-enoylglycerol (MNXM736316; biggM:cdpdhdec9eg), C44H75N3O15P2, charge -2, SMILES CCCCCCC=CCCCCCCCC(=O)OCC(COP(=O)([O-])OP(=O)([O-])OCC1OC(N2C=CC(N)=NC2=O)C(O)C1O)OC(=O)CCCCCCCC=CCCCCCC
- H2O (WATER; mnx:WATER), H2O, charge 0, SMILES [H]O[H]
EC numbers: 3.6.1.26 (CDP-diacylglycerol diphosphatase)

The same reaction in each source database:
- BiGG CDAPPA161 (CDP-Diacylglycerol pyrophostatase (n-C16:1)): CMP C9H12N3O8P + 2 H+ + 1,2-dihexadec-9-enoyl-sn-glycerol 3-phosphate = CDP-1,2-dihexadec-9-enoylglycerol + H2O H2O
